EC 1.3.99.30: phytoene desaturase (3,4-didehydrolycopene-forming) (BRENDA)
Synonyms: Al-1, CrtI, crtI (gene name)
MetaCyc pathways: flexixanthin biosynthesis; neurosporaxanthin biosynthesis; neurosporene biosynthesis; okenone biosynthesis; spirilloxanthin and 2,2'-diketo-spirilloxanthin biosynthesis; trans-lycopene biosynthesis I
KEGG pathways: Biosynthesis of secondary metabolites; Carotenoid biosynthesis

Protein in Neurospora crassa: studied in [Estrada 2008, Hausmann 2000]; al-1 (P21334) [Ding 2019]
Reaction and mechanism in Neurospora crassa: 15-cis-phytoene + 5 acceptor = all-trans-3,4-didehydrolycopene + 5 reduced acceptor (overall reaction) [Hausmann 2000]
Natural substrates and products in Neurospora crassa: 15-cis-phytoene + 5 acceptor -> all-trans-3,4-didehydrolycopene + 5 reduced acceptor (the enzyme is involved in the carotenoid biosynthesis pathway to beta-carotene and torulene) [Hausmann 2000]; 15-cis-phytoene + acceptor -> all-trans-phytofluene + reduced acceptor [Ding 2019]; all-trans-lycopene + acceptor -> all-trans-3,4-didehydrolycopene + reduced acceptor [Ding 2019]; all-trans-neurosporene + acceptor -> all-trans-lycopene + reduced acceptor [Ding 2019]; all-trans-phytofluene + acceptor -> all-trans-zeta-carotene + reduced acceptor [Ding 2019]; all-trans-zeta-carotene + acceptor -> all-trans-neurosporene + reduced acceptor [Ding 2019]
Substrates and products in Neurospora crassa: 1-hydroxylycopene + acceptor -> 1-hydroxy-3',4'-didehydrolycopene + reduced acceptor [Hausmann 2000]; 1-hydroxyneurosporene + acceptor -> 1-hydroxylycopene + reduced acceptor [Hausmann 2000]; 15-cis-phytoene + 5 acceptor -> all-trans-3,4-didehydrolycopene + 5 reduced acceptor [Hausmann 2000]; all-trans-lycopene + acceptor -> all-trans-3,4-didehydrolycopene + reduced acceptor [Hausmann 2000]; all-trans-neurosporene + 2 acceptor -> all-trans-3,4-didehydrolycopene + 2 reduced acceptor [Hausmann 2000]; all-trans-phytofluene + 4 acceptor -> all-trans-3,4-didehydrolycopene + 4 reduced acceptor [Hausmann 2000]; all-trans-zeta-carotene + 3 acceptor -> all-trans-3,4-didehydrolycopene + 3 reduced acceptor [Hausmann 2000]; gamma-carotene and 1,1'-dihydroxylycopene are not accepted as substrate [Hausmann 2000]
Cofactors in Neurospora crassa: addition of FAD results in product formation close to that of the control without additions [Hausmann 2000]
Activators (+) in Neurospora crassa: NAD+ (more than 2fold stimulation of activity compared to control, assay with supernatant of Escherichia coli recombinantly expressing phytoene desaturase from Neurospora crassa) [Hausmann 2000]; NADP+ (stimulation is lower than with NAD+, assay with supernatant of Escherichia coli recombinantly expressing phytoene desaturase from Neurospora crassa) [Hausmann 2000]
KM in Neurospora crassa: classical Michaelis-Menten kinetic model [Ding 2019]
Function in Neurospora crassa: evolution (the enzyme belongs to the CrtI family of enzymes, analysis of the phylogenetic tree of a subset of phytoene desaturases from the CrtI family, overview. Recombinant expression of eight codon optimized CrtI enzymes from different clades in a bacterial system reveals that three CrtI enzymes can catalyse up to six desaturations, forming tetradehydrolycopene. Existence of characteristic patterns of desaturated molecules associated with various CrtI clades. Variations in the reaction rates and binding constants can explain the various carotene patterns observed. Relationship between genetic and functional evolution of certain CrtI enzymes, overview) [Ding 2019]; metabolism (carotenoid biosynthesis starts with the symmetrical condensation of two geranylgeranyl diphosphate molecules, forming phytoene. A series of successive desaturation reactions convert phytoene into phytofluene, zeta-carotene, neurosporene, lycopene. These desaturation reactions can be accomplished by a single enzyme (poly-trans pathway) or through a cascade of different enzymes (poly-cis pathway). In algae and plants, four different enzymes are necessary to form the final product (all-trans-lycopene). The phytoene and the zeta-carotene desaturases (PDS and ZDS, respectively) add double bonds in the cis-conformation. ZISO (zeta-carotene isomerase) and CRTISO (prolycopene isomerase) convert the cis-carotenes into di-cis-zeta-carotene and all-trans-lycopene, respectively. By contrast to other phytoene desaturases, CrtI are versatile enzymes classified into four enzymatic subgroups (EC 1.3.99.28, EC 1.3.99.29, EC 1.3.99.30, and EC 1.3.99.31) based on the last product they presumably produce (from zeta-carotene to didehydrolycopene). Carotene diversity can be further expanded in later steps with the addition of one or two rings by lycopene cyclases, thereby producing an extensive variety of symmetrical or asymmetrical cyclised carotenes, such as beta-zeacarotene, dehydro-beta-carotene, gamma-carotene, beta-carotene, and the fungi-specific torulene. When expressed in heterologous hosts, CrtI enzymes exhibit distinct desaturation patterns, CrtI enzyme activities may depend on the experimental conditions and thus be inconsistent with the patterns generated in the natural host. Pantoea ananatis CrtI produces lycopene in vivo, but also tetradehydrolycopene in vitro) [Ding 2019]; comparison of the natural evolution and kinetic properties of selected CrtI enzymes expressed and assayed under standardised conditions. Potentially all CrtI enzymes can catalyse desaturation reactions that progress beyond the already observed end-products and the pattern of products formed originates from variations in the reaction rates rather than affinity constants [Ding 2019]
Localisation in Neurospora crassa: membrane [Ding 2019]
Variants in Neurospora crassa: competition between lycopene cyclase and the phytoene desaturases modified the distribution between carotene intermediates when expressed in yeast in the context of the full beta-carotene production pathway [Ding 2019]
Subunits in Neurospora crassa: x * 62000, SDS-PAGE [Hausmann 2000]
Molecular weight in Neurospora crassa: 62000 Da (x * 62000, SDS-PAGE) [Hausmann 2000]
pH optimum in Neurospora crassa: 8 (assay at) [Hausmann 2000]
Temperature optimum in Neurospora crassa: 30 °C (assay at) [Hausmann 2000]
Cloning in Neurospora crassa: expression in Escherichia coli. Generation of a 3,4-didehydrolycopene accumulating Escherichia coli strain [Estrada 2008]; expression in Escherichia coli [Hausmann 2000]; gene al-1, sequence comparisons and phylogenetic analysis, recombinant expression in Escherichia coli [Ding 2019]
Names used in Neurospora crassa: Al-1 [Hausmann 2000, Ding 2019]; CrtI [Ding 2019]; PDS [Ding 2019]; phytoene desaturase [Ding 2019]

Protein in Blakeslea trispora: carB (Q67GI0) (Choanephora trispora) [Ding 2019]
Natural substrates and products in Blakeslea trispora: 15-cis-phytoene + acceptor -> all-trans-phytofluene + reduced acceptor [Ding 2019]; all-trans-lycopene + acceptor -> all-trans-3,4-didehydrolycopene + reduced acceptor [Ding 2019]; all-trans-neurosporene + acceptor -> all-trans-lycopene + reduced acceptor [Ding 2019]; all-trans-phytofluene + acceptor -> all-trans-zeta-carotene + reduced acceptor [Ding 2019]; all-trans-zeta-carotene + acceptor -> all-trans-neurosporene + reduced acceptor [Ding 2019]
KM in Blakeslea trispora: classical Michaelis-Menten kinetic model [Ding 2019]
Function in Blakeslea trispora: evolution (the enzyme belongs to the CrtI family of enzymes, analysis of the phylogenetic tree of a subset of phytoene desaturases from the CrtI family, overview. Recombinant expression of eight codon optimized CrtI enzymes from different clades in a bacterial system reveals that three CrtI enzymes can catalyse up to six desaturations, forming tetradehydrolycopene. Existence of characteristic patterns of desaturated molecules associated with various CrtI clades. Variations in the reaction rates and binding constants can explain the various carotene patterns observed. Relationship between genetic and functional evolution of certain CrtI enzymes, overview) [Ding 2019]; metabolism (carotenoid biosynthesis starts with the symmetrical condensation of two geranylgeranyl diphosphate molecules, forming phytoene. A series of successive desaturation reactions convert phytoene into phytofluene, zeta-carotene, neurosporene, lycopene. These desaturation reactions can be accomplished by a single enzyme (poly-trans pathway) or through a cascade of different enzymes (poly-cis pathway). In algae and plants, four different enzymes are necessary to form the final product (all-trans-lycopene). The phytoene and the zeta-carotene desaturases (PDS and ZDS, respectively) add double bonds in the cis-conformation. ZISO (zeta-carotene isomerase) and CRTISO (prolycopene isomerase) convert the cis-carotenes into di-cis-zeta-carotene and all-trans-lycopene, respectively. By contrast to other phytoene desaturases, CrtI are versatile enzymes classified into four enzymatic subgroups (EC 1.3.99.28, EC 1.3.99.29, EC 1.3.99.30, and EC 1.3.99.31) based on the last product they presumably produce (from zeta-carotene to didehydrolycopene). Carotene diversity can be further expanded in later steps with the addition of one or two rings by lycopene cyclases, thereby producing an extensive variety of symmetrical or asymmetrical cyclised carotenes, such as beta-zeacarotene, dehydro-beta-carotene, gamma-carotene, beta-carotene, and the fungi-specific torulene. When expressed in heterologous hosts, CrtI enzymes exhibit distinct desaturation patterns, CrtI enzyme activities may depend on the experimental conditions and thus be inconsistent with the patterns generated in the natural host. Blakeslea trispora CrtI produces lycopene in vivo and in vitro (see also EC 1.3.99.31), but also didehydrolycopene in vivo) [Ding 2019]; comparison of the natural evolution and kinetic properties of selected CrtI enzymes expressed and assayed under standardised conditions. Potentially all CrtI enzymes can catalyse desaturation reactions that progress beyond the already observed end-products and the pattern of products formed originates from variations in the reaction rates rather than affinity constants [Ding 2019]
Localisation in Blakeslea trispora: membrane [Ding 2019]
Variants in Blakeslea trispora: competition between lycopene cyclase and the phytoene desaturases modified the distribution between carotene intermediates when expressed in yeast in the context of the full beta-carotene production pathway [Ding 2019]
Cloning in Blakeslea trispora: gene carB, sequence comparisons and phylogenetic analysis, recombinant expression in Escherichia coli [Ding 2019]
Names used in Blakeslea trispora: CarB [Ding 2019]; CrtI [Ding 2019]; PDS [Ding 2019]; phytoene desaturase [Ding 2019]

Protein in Phaffia rhodozyma: studied in [Verdoes 2003]
Natural substrates and products in Phaffia rhodozyma: 15-cis-phytoene + 5 acceptor -> all-trans-3,4-didehydrolycopene + 5 reduced acceptor (a decisive reaction for the formation of monocyclic or bicyclic products is the desaturation sequence to lycopene and further on to 3,4-didehydrolycopene. In the nontransformed strain, cyclization of lycopene, which directs the metabolic flux towards astaxanthin, is the dominating reaction. When the gene encoding phytoene desaturase is overexpressed, the five-step desaturation to 3,4-didehydrolycopene is intensified, resulting in an accumulation of torulene and 3-hydroxy-3'-4'-didehydro-beta-psi-caroten-4-one as subsequent products) [Verdoes 2003]
Substrates and products in Phaffia rhodozyma: 15-cis-phytoene + 5 acceptor -> all-trans-3,4-didehydrolycopene + 5 reduced acceptor [Verdoes 2003]; all-trans-lycopene + 1 acceptor -> all-trans-3,4-didehydrolycopene + 1 reduced acceptor [Verdoes 2003]; all-trans-neurosporene + 2 acceptor -> all-trans-3,4-didehydrolycopene + 2 reduced acceptor [Verdoes 2003]; all-trans-phytofluene + 4 acceptor -> all-trans-3,4-didehydrolycopene + 4 reduced acceptor [Verdoes 2003]; all-trans-zeta-carotene + 3 acceptor -> all-trans-3,4-didehydrolycopene + 3 reduced acceptor [Verdoes 2003]
Cloning in Phaffia rhodozyma: overexpression in Xanthophyllomyces dendrorhous. To achieve this, the plasmids pPR40F and pPR40R are introduced in Xanthophyllomyces dendrorhous CBS 6938. In the nontransformed strain, cyclization of lycopene, which directs the metabolic flux towards astaxanthin, is the dominating reaction. When the gene encoding phytoene desaturase is overexpressed, the five-step desaturation to 3,4-didehydrolycopene is intensified, resulting in an accumulation of torulene and 3-hydroxy-3'-4'-didehydro-beta-psi-caroten-4-one as subsequent products [Verdoes 2003]
Names used in Phaffia rhodozyma: CrtI [Verdoes 2003]

Protein in Sporidiobolus pararoseus: A0A0K0QVD9 (bifunctional enzyme, catalyzes both reactions of EC 1.3.99.30 and EC 1.3.99.31) [Li 2016]
Substrates and products in Sporidiobolus pararoseus: catalyzes both enzymatic conversion of phytoene to lycopene (fourth step product) and 3,4-didehydrolycopene (fifth step product), reactions of EC 1.3.99.30 and EC 1.3.99.31, respectively [Li 2016]
Function in Sporidiobolus pararoseus: physiological function (the expression product of crtI is essential for phytoene conversion to lycopene and 3,4-didehydrolycopene) [Li 2016]
Subunits in Sporidiobolus pararoseus: x * 62280, calculated [Li 2016]
pI in Sporidiobolus pararoseus: 7.3 (calculated) [Li 2016]
Cloning in Sporidiobolus pararoseus: expression in Escherichia coli [Li 2016]
Names used in Sporidiobolus pararoseus: CrtI [Li 2016]

Protein in Phaffia rhodozyma CBS 6938: studied in [Verdoes 2003]
Natural substrates and products in Phaffia rhodozyma CBS 6938: 15-cis-phytoene + 5 acceptor -> all-trans-3,4-didehydrolycopene + 5 reduced acceptor (a decisive reaction for the formation of monocyclic or bicyclic products is the desaturation sequence to lycopene and further on to 3,4-didehydrolycopene. In the nontransformed strain, cyclization of lycopene, which directs the metabolic flux towards astaxanthin, is the dominating reaction. When the gene encoding phytoene desaturase is overexpressed, the five-step desaturation to 3,4-didehydrolycopene is intensified, resulting in an accumulation of torulene and 3-hydroxy-3'-4'-didehydro-beta-psi-caroten-4-one as subsequent products) [Verdoes 2003]
Substrates and products in Phaffia rhodozyma CBS 6938: 15-cis-phytoene + 5 acceptor -> all-trans-3,4-didehydrolycopene + 5 reduced acceptor [Verdoes 2003]; all-trans-lycopene + 1 acceptor -> all-trans-3,4-didehydrolycopene + 1 reduced acceptor [Verdoes 2003]; all-trans-neurosporene + 2 acceptor -> all-trans-3,4-didehydrolycopene + 2 reduced acceptor [Verdoes 2003]; all-trans-phytofluene + 4 acceptor -> all-trans-3,4-didehydrolycopene + 4 reduced acceptor [Verdoes 2003]

Protein in Neurospora crassa 74-OR23-1A / Neurospora crassa ATCC 24698 / Neurospora crassa CBS 708.71 / Neurospora crassa DSM 1257 / Neurospora crassa FGSC 987: al-1 (P21334) [Ding 2019]
Natural substrates and products in Neurospora crassa 74-OR23-1A / Neurospora crassa ATCC 24698 / Neurospora crassa CBS 708.71 / Neurospora crassa DSM 1257 / Neurospora crassa FGSC 987: 15-cis-phytoene + acceptor -> all-trans-phytofluene + reduced acceptor [Ding 2019]; all-trans-lycopene + acceptor -> all-trans-3,4-didehydrolycopene + reduced acceptor [Ding 2019]; all-trans-neurosporene + acceptor -> all-trans-lycopene + reduced acceptor [Ding 2019]; all-trans-phytofluene + acceptor -> all-trans-zeta-carotene + reduced acceptor [Ding 2019]; all-trans-zeta-carotene + acceptor -> all-trans-neurosporene + reduced acceptor [Ding 2019]

Protein in Sporidiobolus pararoseus CGMCC 2.5280: A0A0K0QVD9 (bifunctional enzyme, catalyzes both reactions of EC 1.3.99.30 and EC 1.3.99.31) [Li 2016]
Substrates and products in Sporidiobolus pararoseus CGMCC 2.5280: catalyzes both enzymatic conversion of phytoene to lycopene (fourth step product) and 3,4-didehydrolycopene (fifth step product), reactions of EC 1.3.99.30 and EC 1.3.99.31, respectively [Li 2016]

References:
[Estrada 2008] Estrada, A.F.; Maier, D.; Scherzinger, D.; Avalos, J.; Al-Babili, S. Novel apocarotenoid intermediates in Neurospora crassa mutants imply a new biosynthetic reaction sequence leading to neurosporaxanthin formation (2008), Fungal Genet. Biol., 45, 1497-1505.
[Verdoes 2003] Verdoes, J.C.; Sandmann, G.; Visser, H.; Diaz, M.; van Mossel, M.; van Ooyen, A.J. Metabolic engineering of the carotenoid biosynthetic pathway in the yeast Xanthophyllomyces dendrorhous (Phaffia rhodozyma) (2003), Appl. Environ. Microbiol., 69, 3728-3738.
[Hausmann 2000] Hausmann, A.; Sandmann, G. A single five-step desaturase is involved in the carotenoid biosynthesis pathway to beta-carotene and torulene in Neurospora crassa (2000), Fungal Genet. Biol., 30, 147-153.
[Li 2016] Li, C.; Zhang, N.; Song, J.; Wei, N.; Li, B.; Zou, H.; Han, X. A single desaturase gene from red yeast Sporidiobolus pararoseus is responsible for both four- and five-step dehydrogenation of phytoene (2016), Gene, 590, 169-176 .
[Ding 2019] Ding, B.Y.; Niu, J.; Shang, F.; Yang, L.; Chang, T.Y.; Wang, J.J. Characterization of the geranylgeranyl diphosphate synthase gene in Acyrthosiphon pisum (Hemiptera Aphididae) and its association with carotenoid biosynthesis (2019), Front. Physiol., 10, 1398 .